Excitatory Neural Signalling Through 5-HTR 7 and Serotonin (SMP0000311, PW000443)

Organism: Homo sapiens
Category: Protein Pathway / Neurological Signaling; Kinase Signaling; Gene Regulatory; Cellular Response

Description:
The 5-HT7 receptor is primarily found in the CNS, GI tract, and blood vessels. Serotonin is the primary ligand of the 5-HT7 receptor, which activates G(s) proteins associated with the receptor and leads to the activation of adenylyl cyclase and production of the secondary messenger cyclic adenosine monophosphate (cAMP). cAMP activates protein kinase A, phosphorylating downstream effectors that lead to specific cellular responses which mediate physiological functions such as thermoregulation, circadian rhythm, learning and memory, sleep, and potentially mood.

Proteins:
Gβ (GNB1, P62873); cAMP-dependent protein kinase catalytic subunit beta (PRKACB, P22694); Guanine nucleotide-binding protein G(T) subunit gamma-T1 (GNGT1, P63211); Serine/threonine-protein phosphatase PP1-alpha catalytic subunit (PPP1CA, P62136); Guanine nucleotide-binding protein G(s) subunit alpha isoforms short (GNAS, P63092); Ethylene-responsive transcription factor ESR1 (ESR1, Q9SAD4); 5-hydroxytryptamine receptor 7 (HTR7, P34969); Cyclic AMP-responsive element-binding protein 1 (CREB1, P16220)

Metabolites:
Adenosine triphosphate; Guanosine diphosphate; Guanosine triphosphate; Phosphate; Pyrophosphate; Serotonin; cAMP

Reactions and transport:
1. Cyclic AMP-responsive element-binding protein 1 (CREB1) => Cyclic AMP-responsive element-binding protein 1 (CREB1) + Phosphate; enzyme: cAMP-dependent protein kinase catalytic subunit beta (PRKACB); EC 2.7.11.11; in Nucleus
2. Cyclic AMP-responsive element-binding protein 1 (CREB1) + Phosphate => Cyclic AMP-responsive element-binding protein 1 (CREB1); enzyme: Serine/threonine-protein phosphatase PP1-alpha catalytic subunit (PPP1CA); EC 3.1.3.16; in Nucleus
3. Transport: Serotonin [Extracellular Space] => Serotonin [Cytosol]; transporter: 5-hydroxytryptamine receptor 7 (HTR7)
4. Ethylene-responsive transcription factor ESR1 (ESR1) => Phosphate + Ethylene-responsive transcription factor ESR1 (ESR1); enzyme: cAMP-dependent protein kinase catalytic subunit beta (PRKACB); EC 2.7.11.11; in Nucleus
5. Phosphate + Ethylene-responsive transcription factor ESR1 (ESR1) => Ethylene-responsive transcription factor ESR1 (ESR1); enzyme: Serine/threonine-protein phosphatase PP1-alpha catalytic subunit (PPP1CA); EC 3.1.3.16; in Nucleus
6. Adenosine triphosphate => Pyrophosphate + cAMP; in Cytosol
7. cAMP => cAMP-dependent protein kinase catalytic subunit beta (PRKACB) + cAMP; enzyme: cAMP-dependent protein kinase catalytic subunit beta (PRKACB); EC 2.7.11.11; in Cytosol
8. Guanosine triphosphate + 5-hydroxytryptamine receptor 7 (HTR7) => Guanosine diphosphate + 5-hydroxytryptamine receptor 7 (HTR7) + Guanine nucleotide-binding protein G(s) subunit alpha isoforms short (GNAS) + Guanine nucleotide-binding protein gamma-beta (GNGT1, GNB1); enzyme: Guanine nucleotide-binding protein alpha-beta-gamma (GNGT1, GNB1, GNAS); in Cell Membrane

Linked pathways:
Excitatory Neurotransmission via cAMP-dependent protein kinase catalytic subunit beta

References:
PMID 8226867, PMID 15559250, PMID 8397408, PMID 10664612, PMID 14702039, PMID 15372022, PMID 15489334, PMID 3093273, PMID 3131741, PMID 3127824